CueR regulon
Klebsiella pneumoniae subsp. pneumoniae MGH 78578, RegPrecise 3

Biological process: Copper resistance
Effector: Copper ion, (Cu+)
Regulator family: MerR
Regulator locus tag: KPN_00465
Regulog: CueR - Enterobacteriales
Regulator type: Transcription factor
Regulation mode: activator (repressor)
Size: 3 genes in 3 operons
Method: comparative genomics reconstruction; positions are relative to the first gene's start codon

Regulated operons:
Operon copA
  Site: ACCTTCCCCTTGCTGGAAGGT at -40 (score 6.6)
  copA (KPN_00464): Copper-translocating P-type ATPase (EC 3.6.3.4)
Operon cueR
  Site: ACCTTCCAGCAAGGGGAAGGT at -33 (score 6.2)
  cueR (KPN_00465): Copper-responsive transcriptional regulator, MerR family
Operon cueO
  Site: ACCTTCCCGTTACGGTAGGGT at -62 (score 6.4)
  cueO (KPN_00131): Multicopper oxidase
